Organism: Homo sapiens

Regulation collected from pathway and interaction resources:
1. KEAP1 (Kelch-like ECH-associated protein 1) inhibits [this gene product] [ACSN, BioGRID, DOMINO, ELM, HINT, HPRD, IntAct, KEGG, KEGG-MEDICUS, Lit-BM-17, NRF2ome, SIGNOR, SPIKE, Wang; PMID 19560419, 11909699, 14585973, 15985429, 16006525, 18757741, 20463144, 20486933, 23066931, 23645672, 23722832, 23857982, 24130096, 24512214, 26536456, 27091842, 28533375, 28939422, 29423025, 30122040, 30465941, 30576774, 30793592, 31941496, 32057361, 32159343, 34815381, 34894983, 35380342, 36038548, 36165926, 36333711, 36507835, 36657316, 36989811, 37800948, 16888629, 14517290, 15475350, 15572695, 15601839, 17015834, 19706542, 20599909, 21262351, 21383067, 22215675, 22302998, 22331464, 23727018, 23986495, 24322982, 25582950, 28638054, 29033244, 29792731, 30383469, 30473361, 30692632, 31169361, 31262713, 31851823, 32911434, 33065433, 33683866, 34526658, 34591642, 35088844, 36965071, 37187359, 11439354, 9887101, 21988832, 25684205, 35512704, 39009827, 12145307, 16449638, 16790436, 17462537, 17822677, 18387606, 18417180, 19920073, 20027226, 20421418, 20484052, 22245129, 22448038, 22558124, 23382044, 24011591, 24704364, 25628777, 26078718, 27212020, 28186440, 24997453, 31257023, 17020408, 18694732]
2. FYN (Tyrosine-protein kinase Fyn) inhibits [this gene product] [PhosphoSite, REACH, RLIMS-P, SIGNOR, SPIKE, Sparser, iPTMnet; PMID 21097520, 17403689, 19538984, 19666107, 23041058, 23434765, 23781297, 23830626, 24116287, 25534706, 26640614, 26674355, 27047795, 27230643, 27233051, 27340506, 28383481, 28708100, 29261130, 30116482, 32198118, 32245255, 32545924, 32882952, 34012501, 16513647]
3. MAFG (Transcription factor MafG) acts on [this gene product] [HINT, HPRD, HuRI, IntAct, Lit-BM-17, NRF2ome, SPIKE; PMID 32911434, 34591642, 36454022, 11013233, 9150357, 18692475, 21988832, 23661758, 25416956, 32296183, 22942279, 23737527, 24140708, 18585411, 16189514]
4. GSK3B (Glycogen synthase kinase-3 beta) acts on [this gene product] [BioGRID, HINT, PhosphoSite, REACH, RLIMS-P, Sparser, iPTMnet; PMID 22751928, 35839629, 22279539, 23025925, 23864927, 26254094, 26674355, 28128361, 29261130, 29775963, 32882952, 33243626, 33375248]
5. PRKCD (Protein kinase C delta type) activates [this gene product] [HPRD, NRF2ome, PhosphoPoint, PhosphoSite, REACH, SIGNOR, Sparser, iPTMnet, phosphoELM; PMID 12198130, 19920073, 22078747, 23275004, 23434765, 24366069, 28604588, 28638475, 28819452, 28826907, 29710809, 32863217, 33243626]
6. PRKCZ (Protein kinase C zeta type) acts on [this gene product] [PhosphoSite; PMID 12700136, 22302998, 22558124, 23645672, 25107906, 26845617, 27143122, 27517753, 27680214, 30533198, 33403569]
7. EIF2AK3 (Eukaryotic translation initiation factor 2-alpha kinase 3) activates [this gene product] [HPRD, PhosphoPoint, REACH, SPIKE, Sparser; PMID 14517290, 22558124, 24641954, 26864318, 28104575, 31336672, 32842524, 33615575, 34836940]
8. MAFF (Transcription factor MafF) acts on [this gene product] [HINT, HPRD, IntAct, Lit-BM-17, NRF2ome, SPIKE; PMID 12490281, 32911434, 33961781, 34591642, 23661758, 23737527, 26186194]
9. JUN (Transcription factor Jun) acts on [this gene product] [BioGRID, HINT, HPRD, InnateDB, NRF2ome, SPIKE; PMID 20194533, 19666106, 32911434, 9872330, 12805554]
10. CREBBP (Histone lysine acetyltransferase CREBBP) activates [this gene product] [HINT, HPRD, SPIKE, dbPTM; PMID 11683914, 19273602, 11154691, 21196497]
11. PRKAA1 (5'-AMP-activated protein kinase catalytic subunit alpha-1) activates [this gene product] [PhosphoSite, SIGNOR, Sparser; PMID 19668370, 31805502, 34918396, 28383481]
12. PRKCA (Protein kinase C alpha type) activates [this gene product] [HINT, HPRD, NRF2ome, NetworKIN, PhosphoSite, SIGNOR, iPTMnet, phosphoELM; PMID 12947090, 19920073, 17570479, 12198130]
13. SRC (Proto-oncogene tyrosine-protein kinase Src) acts on [this gene product] [NRF2ome, REACH, Sparser; PMID 18802114, 27230643, 27233051, 31561501]
14. ENC1 (Ectoderm-neural cortex protein 1) inhibits [this gene product] [HINT, NRF2ome; PMID 17875699, 18981988, 19424503]
15. SYVN1 (E3 ubiquitin-protein ligase synoviolin) inhibits [this gene product] [BioGRID, SIGNOR; PMID 33654072, 37224754, 29731393]
16. BACH1 (Transcription regulator protein BACH1) inhibits [this gene product] [NRF2ome, SPIKE; PMID 19897490, 15734732]
17. CDK5 (Cyclin-dependent kinase 5) acts on [this gene product] [PhosphoSite, REACH, iPTMnet; PMID 25909891, 26968531]
18. CUL3 (Cullin-3) acts on [this gene product] [ACSN, NRF2ome; PMID 19560419, 17015834]
19. GADD45GIP1 (Large ribosomal subunit protein mL64) inhibits [this gene product] [NRF2ome, REACH; PMID 20427290, 28819452]
20. JUND (Transcription factor JunD) acts on [this gene product] [HPRD, NRF2ome; PMID 9872330, 16545679]
21. MAP2K6 (Dual specificity mitogen-activated protein kinase kinase 6) inhibits [this gene product] [IntAct, NRF2ome; PMID 32911434, 16951197]
22. NOX1 (NADPH oxidase 1) acts on [this gene product] [NRF2ome; PMID 18802114, 20347035]
23. PIK3CG (Phosphatidylinositol 4,5-bisphosphate 3-kinase catalytic subunit gamma isoform) acts on [this gene product] [NRF2ome, SPIKE; PMID 19272177, 12391262]
24. RBX1 (E3 ubiquitin-protein ligase RBX1) inhibits [this gene product] [ACSN, NRF2ome; PMID 19560419, 15572695]
25. SMARCA4 (SWI/SNF-related matrix-associated actin-dependent regulator of chromatin subfamily A member 4) acts on [this gene product] [BioGRID, NRF2ome; PMID 16923960, 36598364]
26. AKT1 (RAC-alpha serine/threonine-protein kinase) acts on [this gene product] [NRF2ome; PMID 19931411]
27. BRCA1 (Breast cancer type 1 susceptibility protein) activates [this gene product] [NRF2ome, SPIKE; PMID 15520196]
28. BTG2 (Protein BTG2) activates [this gene product] [SIGNOR; PMID 22493435]
29. CSNK2A1 (Casein kinase II subunit alpha) inhibits [this gene product] [NRF2ome; PMID 17512459]
30. CSNK2A1+CSNK2B complex acts on [this gene product] [SPIKE; PMID 17512459]
31. CUL3+RBX1 complex inhibits [this gene product] [SPIKE; PMID 18694732]
32. EP300 (Histone acetyltransferase p300) acts on [this gene product] [NRF2ome; PMID 19273602]
33. EPX (Eosinophil peroxidase) acts on [this gene product] [NRF2ome; PMID 20229611]
34. ESR1 (Estrogen receptor) inhibits [this gene product] [NRF2ome; PMID 20623181]
35. GSK3B inhibits [this gene product] [NRF2ome; PMID 16551619]
36. HDAC1 (Histone deacetylase 1) inhibits [this gene product] [NRF2ome; PMID 18241676]
37. HDAC2 (Histone deacetylase 2) inhibits [this gene product] [NRF2ome; PMID 18241676]
38. HDAC3 (Histone deacetylase 3) inhibits [this gene product] [NRF2ome; PMID 18241676]
39. IKBKB (Inhibitor of nuclear factor kappa-B kinase subunit beta) inhibits [this gene product] [NRF2ome; PMID 18241676]
40. JUNB (Transcription factor JunB) acts on [this gene product] [NRF2ome; PMID 9872330]
41. KLF2 (Krueppel-like factor 2) activates [this gene product] [NRF2ome, Wang; PMID 18467642]
42. MAF (Transcription factor Maf) activates [this gene product] [SPIKE; PMID 18694732]
43. MAPK1 (Mitogen-activated protein kinase 1) acts on [this gene product] [NRF2ome; PMID 16308312]
44. MAPK11 (Mitogen-activated protein kinase 11) inhibits [this gene product] [NRF2ome; PMID 16951197]
45. MAPK12 (Mitogen-activated protein kinase 12) inhibits [this gene product] [NRF2ome; PMID 16951197]
46. MAPK13 (Mitogen-activated protein kinase 13) inhibits [this gene product] [NRF2ome; PMID 16951197]
47. MAPK14 (Mitogen-activated protein kinase 14) inhibits [this gene product] [NRF2ome; PMID 16951197]
48. MAPK3 (Mitogen-activated protein kinase 3) acts on [this gene product] [NRF2ome; PMID 19931411]
49. MAPK8 (Mitogen-activated protein kinase 8) acts on [this gene product] [NRF2ome; PMID 16308312]
50. MT3 (Metallothionein-3) activates [this gene product] [NRF2ome, Wang; PMID 18554677]
51. NFKBIE (NF-kappa-B inhibitor epsilon) inhibits [this gene product] [NRF2ome; PMID 18241676]
52. PAG1 (Phosphoprotein associated with glycosphingolipid-enriched microdomains 1) acts on [this gene product] [NRF2ome; PMID 11683914]
53. PAK4 (Serine/threonine-protein kinase PAK 4) inhibits [this gene product] [SIGNOR, Sparser; PMID 35108418]
54. PGAM5 (Serine/threonine-protein phosphatase PGAM5, mitochondrial) inhibits (majority of sources) or activates [this gene product] [NRF2ome, Wang; PMID 18387606]
55. PRKCB (Protein kinase C beta type) activates [this gene product] [HPRD, PhosphoSite, SIGNOR, iPTMnet, phosphoELM; PMID 12198130]
56. PTGS2 (Prostaglandin G/H synthase 2) acts on [this gene product] [NRF2ome; PMID 15917255]
57. PTMA (Prothymosin alpha) acts on [this gene product] [NRF2ome; PMID 15657435]
58. SIRT1 (NAD-dependent protein deacetylase sirtuin-1) inhibits [this gene product] [NRF2ome; PMID 20623181]
59. TNF (Tumor necrosis factor) activates [this gene product] [NRF2ome, Wang; PMID 18202225]
60. TRIM28 (Transcription intermediary factor 1-beta) acts on [this gene product] [NRF2ome; PMID 21382013]
61. VEGFA (Vascular endothelial growth factor A, long form) acts on [this gene product] [NRF2ome; PMID 22033923]
62. Signalling regulators without a cited paper, each activates [this gene product]: MAPK4, MAPK7 [KEGG]
63. Signalling regulators without a cited paper, each acts on [this gene product]: PRKCE, PRKCG [HPRD, PhosphoSite, phosphoELM]; PRKCI [PhosphoSite]
64. Signalling regulators without a cited paper, each inhibits [this gene product]: TP53 [Wang]
65. AHR (Aryl hydrocarbon receptor) induces transcription of [this gene product] [ExTRI, Pavlidis2021; PMID 15790560]
66. AR (Androgen receptor) regulates transcription of [this gene product] [HTRIdb; PMID 20610535]
67. CTCF (Transcriptional repressor CTCF) induces transcription of [this gene product] [DoRothEA-A, HOCOMOCO, JASPAR, ORegAnno, PAZAR, DoRothEA confidence A; PMID 22951020]
68. EZH2 (Histone-lysine N-methyltransferase EZH2) represses transcription of [this gene product] [ExTRI, NTNU.Curated; PMID 24928441]
69. FOXP3 (Forkhead box protein P3) regulates transcription of [this gene product] [HTRIdb; PMID 20554955]
70. MYC (Myc proto-oncogene protein) induces transcription of [this gene product] [ENCODE-proximal, ReMap, SIGNOR, DoRothEA confidence D; PMID 29731393]
71. hsa-miR-144-3p targets the mRNA of [this gene product] [miRTarBase; PMID 23236440, 27508019]
72. hsa-miR-153-3p targets the mRNA of [this gene product] [miRTarBase; PMID 23236440, 26116522]
73. hsa-miR-27a targets the mRNA of [this gene product] [miRTarBase; PMID 23236440, 25226451]
74. hsa-miR-142-5p targets the mRNA of [this gene product] [miRTarBase; PMID 23236440]
75. hsa-miR-155-5p targets the mRNA of [this gene product] [miRTarBase; PMID 33235064]
76. Small molecules without a cited paper, each acts on [this gene product]: 11556711, 126941, 20279, 216239, 2723601, 2733526, 31703, 3397, 387447, 444795, 448537, 4493, 460612, 4842, 5284616, 5311, 5460769, 5743, 5755, 60198, 60700, 657237, 667490, 6918992, 9444, 9935639 [CancerDrugsDB]
77. Phosphorylation at Ser40 by PRKCD [HPRD, KEA, PhosphoSite, REACH, SIGNOR, Sparser, phosphoELM; PMID 12198130, 22078747, 23275004, 23434765, 24366069, 28604588, 28638475, 28819452, 28826907, 29710809, 32863217, 33243626]; PRKCA [HPRD, KEA, PhosphoSite, SIGNOR, phosphoELM; PMID 12947090, 17570479, 12198130]; PRKCB [HPRD, PhosphoSite, SIGNOR, phosphoELM; PMID 12198130]; PRKCI [PhosphoSite]; PRKCZ [PhosphoSite]; PRKCG [HPRD, PhosphoSite, phosphoELM]; PRKCE [HPRD, PhosphoSite, phosphoELM]
78. Phosphorylation at Ser344 by GSK3B [PhosphoSite, REACH, Sparser; PMID 32882952, 33375248]
79. Phosphorylation at Ser347 by GSK3B [PhosphoSite, REACH, Sparser; PMID 23025925, 29261130, 29775963, 32882952, 33243626, 33375248]
80. Phosphorylation at Thr369 by PAK4 [SIGNOR, Sparser; PMID 35108418]
81. Phosphorylation at Ser374 by PRKAA1 [PhosphoSite, SIGNOR, Sparser; PMID 31805502]
82. Phosphorylation at Thr395 by CDK5 [PhosphoSite, REACH; PMID 26968531]
83. Phosphorylation at Ser408 by PRKAA1 [PhosphoSite, SIGNOR; PMID 31805502]
84. Phosphorylation at Ser433 by PRKAA1 [PhosphoSite, SIGNOR; PMID 31805502]; CDK5 [PhosphoSite, REACH; PMID 26968531]
85. Phosphorylation at Thr439 by CDK5 [PhosphoSite, REACH; PMID 26968531]
86. Phosphorylation at Tyr576 by FYN [PhosphoSite, REACH, RLIMS-P, SIGNOR, Sparser; PMID 17403689, 19538984, 19666107, 21097520, 23041058, 23434765, 23781297, 23830626, 24116287, 25534706, 26640614, 26674355, 27047795, 27230643, 27233051, 27340506, 28383481, 28708100, 29261130, 30116482, 32198118, 32245255, 32545924, 32882952, 34012501]; SRC [PhosphoSite, REACH, Sparser; PMID 27230643, 27233051, 31561501]; FGR [PhosphoSite, REACH; PMID 26998193]; YES1 [PhosphoSite]
87. Acetylation at Lys596 by CREBBP [dbPTM; PMID 21196497]
88. Acetylation at Lys599 by CREBBP [dbPTM; PMID 21196497]
89. Binding partners, no direction known: ASS1 [KEGG]; ATF4 [HPRD, IntAct, SPIKE; PMID 11274184, 23661758, 26700459, 32911434, 16189514]; BTRC [BioGRID, HINT; PMID 34421346, 32911434, 35088844, 35839629]; CNP [KEGG]; COPS7A [HINT, HPRD; PMID 12020345, 32911434]; F2R [KEGG]; GFER [KEGG]; GSTO2 [KEGG]; KMT2B [KEGG]; KMT2D [KEGG]; MAFK [BioGRID, HINT, HPRD, HuRI, IntAct, Lit-BM-17, SPIKE; PMID 10747902, 32911434, 33961781, 11013233, 9150357, 21988832, 32296183, 23737527]; NFE2 [HPRD, SPIKE; PMID 12805554, 16189514]; NOS3 [KEGG]; NPPC [KEGG]; PLAT [KEGG]; PMF1 [BioGRID, HINT, HPRD, NRF2ome, SPIKE; PMID 10419538, 11256947, 12020345, 32911434]; PPARG [HPRD, SPIKE; PMID 10930400, 16189514]; SLC26A2 [KEGG]; SLC39A3 [KEGG]; TAS1R3 [KEGG]; THBD [KEGG]; TNNT1 [HuRI, IntAct; PMID 25416956, 31515488]; TXN2 [KEGG]; TXNRD2 [KEGG]; XPO1 [SPIKE; PMID 16513647]

Intercellular roles and location: intracellular, receptor
SIGNOR pathways: GPCR_HCC; Hepatocellular Tumor; Nucleotide Biosynthesis; Pentose phosphate pathway
NetPath pathways: Advanced glycation end-products (AGE/RAGE)

Target: NFE2L2
Identifier: Q16236
Protein name: Nuclear factor erythroid 2-related factor 2